Causal activity model. Organism: Mus musculus.

1. activity of Ndufs4 [PMID 26363424]
   is causally upstream of or within neuron development [PMID 26363424]; adult walking behavior [PMID 26363424]

Gene products: Ndufs4

Model: Ndufs4 PMID:26363424